General transcription by RNA polymerase I

Organism: multiple species (generic pathway)
Source: PANTHER Pathway P00022

Eukaryotic RNA polymerase I (pol I) is responsible for the transcription of ribosomal RNA (rRNA) genes and production of rRNA, the primary component of ribosomes
Medline=10672904
Medline=12865296
Medline=2014238
Medline=3413483
Medline=8921381
PMID: 10672904
PMID: 12865296
PMID: 2014238
PMID: 3413483
PMID: 8921381

Steps (the source gives no order; links and order are inferred where one step's product is used by another), forming a cycle whose starting point here is arbitrary:

Reaction 1: State transition
Reaction: Complex(UCE/Promoter/gene/18S/gene/ 28S/Terminator elements) {form 1} => PTRF + Complex(UCE/Promoter/gene/18S/gene/ 28S/Terminator elements) {form 5} + TTF-I + RNA Polymerase I Complex + rRNA
Where:
  Complex(UCE/Promoter/gene/18S/gene/ 28S/Terminator elements) {form 1} = complex of TTF-I, RNA Polymerase I Complex, 18S (DNA), 28S (DNA), PTRF, 2 gene, Promoter (DNA), UCE (DNA), rRNA, Terminator elements (DNA)
  TTF-I: family of Homo sapiens TTF1; Mus musculus Ttf1; Pan troglodytes TTF1
  RNA Polymerase I Complex: family of Homo sapiens POLR1B, POLR1D, POLR2K, RRN3; Arabidopsis thaliana NRPA2; Bos taurus POLR2K, POLR1D, POLR1B; Caenorhabditis elegans rpoa-2, rpac-19; Canis lupus familiaris RRN3, POLR1B; Danio rerio polr2k; Drosophila melanogaster Polr1B; Macaca mulatta POLR1D, POLR1B, RRN3; Mus musculus Polr1b, Polr1d; Neurospora crassa OR74A acr-2; Pan troglodytes RRN3, POLR1B, POLR1D, POLR2K; Rattus norvegicus Polr1b; Saccharomyces cerevisiae S288C RPC19, RRN3, RPA135; Schizosaccharomyces pombe 972h- rrn3, rpc19, rpa2; Xenopus tropicalis polr2k, polr1b
  PTRF: family of Homo sapiens CAVIN1; Bos taurus CAVIN1; Canis lupus familiaris CAVIN1; Mus musculus Cavin1; Pan troglodytes CAVIN1; Rattus norvegicus Cavin1
  Complex(UCE/Promoter/gene/18S/gene/ 28S/Terminator elements) {form 5} = complex of Promoter (DNA), UCE (DNA), 18S (DNA), 28S (DNA), 2 gene, Terminator elements (DNA)
Next: step 2, step 5, step 6, step 4

Reaction 2: State transition
Reaction: Complex(UCE/Promoter/gene/18S/gene/ 28S/Terminator elements) {form 4} + RNA Polymerase I Complex => Complex(UCE/Promoter/gene/18S/gene/ 28S/Terminator elements) {form 2}
Where:
  Complex(UCE/Promoter/gene/18S/gene/ 28S/Terminator elements) {form 4} = complex of UCE (DNA), 2 SL1 complex, 28S (DNA), Promoter (DNA), Terminator elements (DNA), 2 gene, 2 UBF1, 18S (DNA)
  SL1 complex: family of Homo sapiens TBPL1, TAF1A, TAF8, TAF1C, PSMC3IP; Arabidopsis thaliana At5g15570, TAF8, At3g02160; Bos taurus TAF8, PSMC3IP, TBPL1; Caenorhabditis elegans tlf-1, taf-8; Canis lupus familiaris TAF8; Danio rerio taf8; Drosophila melanogaster Trf2, sa, Taf8; Gallus gallus TAF8, TBPL1; Halobacterium salinarum NRC-1 tbpC1, tbpE, tbpB1, tbpF; Macaca mulatta TAF1C; Methanocaldococcus jannaschii DSM 2661 tbp; Methanosarcina acetivorans C2A tbp2, tbp1, tbp3; Monodelphis domestica TBPL1; Mus musculus Taf1c, Tbpl1, Taf8; Pan troglodytes TAF1A, TAF1C, TBPL1, PSMC3IP; Pyrobaculum aerophilum str. IM2 tbp; Rattus norvegicus Tbpl1, Taf8; Saccharolobus solfataricus P2 tbp; Schizosaccharomyces pombe 972h- taf8; Thermococcus kodakarensis KOD1 tbp; Xenopus tropicalis taf8, tbpl1
  UBF1: family of Homo sapiens UBTF; Macaca mulatta UBTF; Monodelphis domestica A0A5F8GFL3; Mus musculus Ubtf; Rattus norvegicus Ubtf
  Complex(UCE/Promoter/gene/18S/gene/ 28S/Terminator elements) {form 2} = complex of UCE (DNA), 18S (DNA), Promoter (DNA), Terminator elements (DNA), 2 gene, RNA Polymerase I Complex, 28S (DNA), 2 SL1 complex, 2 UBF1
Next: step 3

Reaction 3: State transition
Reaction: Complex(UCE/Promoter/gene/18S/gene/ 28S/Terminator elements) {form 2} => Complex(UCE/Promoter/gene/18S/gene/ 28S/Terminator elements) {form 6}
Where:
  Complex(UCE/Promoter/gene/18S/gene/ 28S/Terminator elements) {form 6} = complex of 2 gene, Terminator elements (DNA), 18S (DNA), Promoter (DNA), UCE (DNA), rRNA, 2 UBF1, 28S (DNA), 2 SL1 complex, RNA Polymerase I Complex
Next: step 4

Reaction 4: State transition
Reaction: TTF-I + Complex(UCE/Promoter/gene/18S/gene/ 28S/Terminator elements) {form 6} => Complex(UCE/Promoter/gene/18S/gene/ 28S/Terminator elements) {form 7} + SL1 complex + UBF1
Where:
  Complex(UCE/Promoter/gene/18S/gene/ 28S/Terminator elements) {form 7} = complex of 28S (DNA), Terminator elements (DNA), 18S (DNA), 2 gene, RNA Polymerase I Complex, UCE (DNA), Promoter (DNA), rRNA, TTF-I
Next: step 5, step 6

Reaction 5: State transition
Reaction: PTRF + Complex(UCE/Promoter/gene/18S/gene/ 28S/Terminator elements) {form 7} => Complex(UCE/Promoter/gene/18S/gene/ 28S/Terminator elements) {form 1}
Next: step 1

Reaction 6: State transition
Reaction: Complex(UCE/Promoter/gene/18S/gene/ 28S/Terminator elements) {form 5} + UBF1 => Complex(UCE/Promoter/gene/18S/gene/ 28S/Terminator elements) {form 3}
Where:
  Complex(UCE/Promoter/gene/18S/gene/ 28S/Terminator elements) {form 3} = complex of 2 gene, 18S (DNA), UCE (DNA), 2 UBF1, 28S (DNA), Terminator elements (DNA), Promoter (DNA)
Next: step 7

Reaction 7: State transition
Reaction: SL1 complex + Complex(UCE/Promoter/gene/18S/gene/ 28S/Terminator elements) {form 3} => Complex(UCE/Promoter/gene/18S/gene/ 28S/Terminator elements) {form 4}
Next: step 2

Reaction 8: Unknown transition
Reaction: TBP => SL1 complex
Where:
  TBP: family of Homo sapiens TBPL1, TBPL2, TBP; Anopheles gambiae 1271006; Arabidopsis thaliana TBP2; Bos taurus TBPL1; Caenorhabditis briggsae A0AAE9IRZ2; Caenorhabditis elegans tlf-1, tbp-1; Canis lupus familiaris TBP, PSMC3IP; Danio rerio tbpl1, tbpl2, tbp; Dictyostelium discoideum tbpA; Drosophila melanogaster Tbp, Trf; Entamoeba histolytica HM-1:IMSS EHI_112050; Gallus gallus TBP, TBPL1; Leishmania major LMJF_19_1390; Macaca mulatta TBP, PSMC3IP, TBPL2; Methanosarcina acetivorans C2A tbp2, tbp1, tbp3; Monodelphis domestica TBPL1; Mus musculus Tbpl1, Tbpl2; Neurospora crassa OR74A NCU04770; Pan troglodytes TBP, TBPL1, TBPL2; Rattus norvegicus Tbp, Tbpl1; Saccharomyces cerevisiae S288C SPT15; Schizosaccharomyces pombe 972h- tbp1; Xenopus tropicalis tbpl1, tbpl2

Reaction 9: Unknown transition
Reaction: TAF-IB => SL1 complex
Where:
  TAF-IB: family of Homo sapiens TAF8, TAF1B; Arabidopsis thaliana TAF8, At3g02160, At5g15570; Bos taurus TAF8; Caenorhabditis elegans taf-8; Canis lupus familiaris TAF8; Danio rerio taf8; Drosophila melanogaster sa, Taf8; Gallus gallus TAF8; Mus musculus Taf8, Taf1b; Rattus norvegicus Taf8; Schizosaccharomyces pombe 972h- taf8; Xenopus tropicalis taf8

Reaction 10: Unknown transition
Reaction: TAF-IC => SL1 complex
Where:
  TAF-IC: family of Homo sapiens TAF8, TAF1C; Arabidopsis thaliana TAF8, At3g02160, At5g15570; Bos taurus TAF8; Caenorhabditis elegans taf-8; Canis lupus familiaris TAF8; Danio rerio taf8; Drosophila melanogaster sa, Taf8; Gallus gallus TAF8; Macaca mulatta TAF1C; Mus musculus Taf8, Taf1c; Pan troglodytes TAF1C; Rattus norvegicus Taf8; Schizosaccharomyces pombe 972h- taf8; Xenopus tropicalis taf8

Reaction 11: Unknown transition
Reaction: TAF-IA => SL1 complex
Where:
  TAF-IA: family of Homo sapiens TAF8, TAF1A; Arabidopsis thaliana TAF8, At3g02160, At5g15570; Bos taurus TAF8; Caenorhabditis elegans taf-8; Canis lupus familiaris TAF8; Danio rerio taf8; Drosophila melanogaster sa, Taf8; Gallus gallus TAF8; Mus musculus Taf8; Pan troglodytes TAF1A; Rattus norvegicus Taf8; Schizosaccharomyces pombe 972h- taf8; Xenopus tropicalis taf8

Genes (15): CAVIN1, POLR1B, POLR1D, POLR2K, PSMC3IP, RRN3, TAF1A, TAF1B, TAF1C, TAF8, TBP, TBPL1, TBPL2, TTF1, UBTF